(R)-(homo)3citrate (cpd15832) in ModelSEED biochemistry

formula C9H11O7, charge -3, mass 231.0; SMILES O=C([O-])CCCCC(O)(CC(=O)[O-])C(=O)[O-]; InChIKey YNPKOQYWJZNZGP-SECBINFHSA-K

Synonyms: (2R)-(homo)3citrate(3-); (2R)-2-hydroxy-1,2,6-hexanetricarboxylate; (R)-(Homo)3-citrate; (R)-2-Hydroxy-1,2,6-hexanetricarboxylate; (R)-2-Hydroxy-1,2,6-hexanetricarboxylic acid; (R)-2-hydroxy-1,2,6-hexanetricarboxylate; (R)-2-hydroxy-1,2,6-hexanetricarboxylic acid; (R)-trihomocitrate

KEGG C16598; MetaCyc CPD-301; ChEBI 72699; BiGG Rh3cit

Formed in:
- H2O + Acetyl-CoA + 2-oxoheptanedioic acid <=> CoA + H+ + (R)-(homo)3citrate (rxn10435)
- H2O + Acetyl-CoA + 2-Oxopimelate <=> CoA + H+ + (R)-(homo)3citrate (rxn11859, EC 4.1.3.-)
Consumed in:
- (R)-(homo)3citrate <=> H2O + cis-(homo)3aconitate (rxn10596, EC 4.2.1.114)
- (R)-(homo)3citrate <=> (-)threo-iso(homo)3citrate (rxn40205)